Pathway figure: Reverse Electron Transfer Completes the Catalytic Cycle in a 2,3,5-Trifluorotyrosine-Substituted Ribonucleotide Reductase
Paper: Reverse Electron Transfer Completes the Catalytic Cycle in a 2,3,5-Trifluorotyrosine-Substituted Ribonucleotide Reductase. Kanchana R. Ravichandran, et al. J Am Chem Soc. 2015 Nov 18;137(45):14387-14395. PMC4678968, F3

Caption: The figure represents a reductionist view of key amino acids in the PCET pathway. The rate constants for each step are shown in pink (25 °C), blue (5 °C), and black (both temperatures). It is not known if the first RT step involves PCET to generate the phenol (F3Y), as in wt RNR or ET to generate the phenolate (F3Y–), as in NO2Y•-β2.
